3-hydroxyacyl-acp (cpd16594) in ModelSEED biochemistry

Formed in:
- 0.56 D-3-Hydroxydodecanoyl-[acp] + 0.44 HMA <=> 3-hydroxyacyl-acp (rxn12330)
Consumed in:
- UDP-3-O-(beta-hydroxymyristoyl)-D-glucosamine + 3-hydroxyacyl-acp <=> UDP-2,3-bis(3-hydroxytetradecanoyl)glucosamine + ACP (rxn12333)
- UDP-N-acetylglucosamine + 3-hydroxyacyl-acp <=> UDP-3-O-(beta-hydroxymyristoyl)-N-acetylglucosamine + ACP (rxn12334)